Carprofen
KEGG compound C18364

Properties:
Formula: C15H12ClNO2
Exact mass: 273.0557
Mol weight: 273.71

Comment:
Same as: D03410

Cross-references:
CAS: 53716-49-7
PubChem: 124489038
ChEBI: 364453
